Source: MetaCyc pathway diagram

Processes:
1. (2E,6E)-farnesyl diphosphate => diphosphate + (+)-germacrene A
   catalysed by: δ-guaiene synthase; germacrene A synthase; δ-selinene synthase; GAS; CiGASsh
2. (+)-germacrene A + O2 + NADPH + H+ => H2O + germacra-1(10),4,11(13)-trien-12-ol + NADP+
   catalysed by: germacrene A oxidase; germacrene A alcohol dehydrogenase/hydroxylase; germacrene A hydroxylase
3. NADP+ + germacra-1(10),4,11(13)-trien-12-ol => H+ + NADPH + germacra-1(10),4,11(13)-trien-12-al
   catalysed by: sesquiterpene dehydrogenase; germacrene A alcohol dehydrogenase/hydroxylase; germacrene A oxidase
4. germacra-1(10),4,11(13)-trien-12-al + NADP+ + H2O => 2 H+ + germacra-1(10),4,11(13)-trien-12-oate + NADPH
   catalysed by: germacrene A oxidase; germacrene A alcohol dehydrogenase/hydroxylase; sesquiterpene dehydrogenase
5. O2 + germacra-1(10),4,11(13)-trien-12-oate + NADPH + H+ => NADP+ + H2O + 8β-hydroxy-germacra-1(10),4,11(13)-trien-12-oate
   catalysed by: germacrene A acid 8β-hydroxylase
6. 8β-hydroxy-germacra-1(10),4,11(13)-trien-12-oate => (+)-costunolide
7. NADPH + germacra-1(10),4,11(13)-trien-12-oate + O2 + H+ => NADP+ + 6α-hydroxy-germacra-1(10),4,11(13)-trien-12-oate + H2O
   catalysed by: costunolide synthase
8. H+ + 6α-hydroxy-germacra-1(10),4,11(13)-trien-12-oate => H2O + (+)-costunolide
9. NADPH + O2 + germacra-1(10),4,11(13)-trien-12-oate + 2 H+ => 2 H2O + (+)-costunolide + NADP+
   catalysed by: costunolide synthase

Pathway name: costunolide biosynthesis

Identifier: PWY-6540
